# PTPRJ
Organism: Homo sapiens
Modification: dephosphorylation
Protein name: Receptor-type tyrosine-protein phosphatase eta

Substrates and sites (the sources may list a subunit or partner of the modifying enzyme):
CBL: Tyr731 [DEPOD; PMID 19836242]
EGFR: Tyr1069 [DEPOD, SIGNOR; PMID 19836242]; Tyr1092 [DEPOD, SIGNOR; PMID 19836242]; Tyr1197 [DEPOD, SIGNOR; PMID 19836242]
FYN: Tyr531 [DEPOD; PMID 20345711]
INSR: Tyr999 [SIGNOR; PMID 10734133, 1715686]; Tyr1185 [SIGNOR; PMID 10734133, 1715686]; Tyr1189 [SIGNOR; PMID 10734133, 1715686]; Tyr1190 [SIGNOR; PMID 10734133, 1715686]
JAK2: Tyr813 [SIGNOR; PMID 28912580]; Tyr868 [SIGNOR; PMID 28912580]
KDR: Tyr1054 [DEPOD, SIGNOR; PMID 18936167]; Tyr1059 [DEPOD, SIGNOR; PMID 18936167]
LYN: Tyr508 [DEPOD; PMID 20345711]
MAPK1: Tyr187 [SIGNOR; PMID 19494114]; Tyr205 [SIGNOR; PMID 19494114]
MAPK3: Tyr204 [SIGNOR; PMID 19494114]
MET: Tyr1349 [DEPOD, HPRD, SIGNOR; PMID 12475979, 12370829]; Tyr1356 [HPRD; PMID 12370829]; Tyr1365 [DEPOD, SIGNOR; PMID 12475979]
PDGFRB: Tyr751 [DEPOD, HPRD; PMID 10821867, 12062403]; Tyr1021 [DEPOD, SIGNOR; PMID 10821867, 12062403]
RET: Tyr905 [DEPOD, SIGNOR; PMID 16778204]; Tyr1062 [DEPOD, SIGNOR; PMID 16778204]
SRC: Tyr419 [SIGNOR; PMID 22898603]